# tudor domain-containing protein 2
KEGG ortholog K18406
Symbol: TDRKH, TDRD2

[Functional classification]
- KEGG Orthology (KO) > Brite Hierarchies > Protein families: genetic information processing > Chromosome and associated proteins
- Chromosome and associated proteins > Eukaryotic type > Gene silencing > piRNA pathway

[Genes in model organisms]
- Homo sapiens (human): TDRKH
- Mus musculus (house mouse): Tdrkh
- Drosophila melanogaster (fruit fly): papi
- Rattus norvegicus (rat): Tdrkh
- Danio rerio (zebrafish): tdrkh

[References]
- Saxe JP et al. Tdrkh is essential for spermatogenesis and participates in primary piRNA biogenesis in the germline. EMBO J 32:1869-85 (2013) doi:10.1038/emboj.2013.121
